Runx2 (MGI:MGI:99829)
Organism: Mus musculus
Type: Gene Ontology causal activity model

Annotated activities:
- Runx2 has DNA-binding transcription factor activity [author statement supported by traceable reference, direct assay: PMID 12551949, PMID 12807883, PMID 15030764]
- Runx2 has DNA-binding transcription factor binding; input Lef1 [physical interaction: PMID 12551949]
- Runx2 has RNA polymerase II cis-regulatory region sequence-specific DNA binding; input Ihh [direct assay: PMID 15107406]
- Runx2 has RNA polymerase II cis-regulatory region sequence-specific DNA binding; input Bglap [genetic interaction: PMID 16751105]
- Runx2 has RNA polymerase II cis-regulatory region sequence-specific DNA binding [direct assay: PMID 21324897]
- Runx2 has RNA polymerase II cis-regulatory region sequence-specific DNA binding; input Tcrb [direct assay: PMID 12807883]
- Runx2 has bHLH transcription factor binding; input Hand1 [physical interaction: PMID 19144722]
- Runx2 has bHLH transcription factor binding; input Hand2 [physical interaction: PMID 19144722]
- Runx2 has chromatin binding [direct assay: PMID 15537544]
- Runx2 has chromatin binding; input Bglap [direct assay: PMID 18487609]
- Runx2 acts causally upstream of or within embryonic forelimb morphogenesis [mutant phenotype: PMID 22916278]
- Runx2 acts causally upstream of or within positive regulation of cell population proliferation [genetic interaction, mutant phenotype: PMID 15668330, PMID 16476422]
- Runx2 acts causally upstream of or within endochondral ossification (occurs in forelimb digit 3 phalanx) [mutant phenotype: PMID 10072783]
- Runx2 acts causally upstream of or within positive regulation of transcription by RNA polymerase II (input Bglap) [direct assay, genetic interaction: PMID 18487609]
- Runx2 acts causally upstream of or within endochondral ossification (occurs in forelimb digit 5 phalanx) [mutant phenotype: PMID 10072783]
- Runx2 acts causally upstream of or within stem cell differentiation (occurs in branchial arch; results in acquisition of features of preosteoblast) [direct assay: PMID 17693062]
- Runx2 acts causally upstream of or within skeletal system development [mutant phenotype: PMID 14688224]
- Runx2 acts causally upstream of or within chondrocyte development (occurs in radius) [mutant phenotype: PMID 10213384]
- Runx2 acts causally upstream of or within regulation of fibroblast growth factor receptor signaling pathway [mutant phenotype: PMID 15136142]
- Runx2 acts causally upstream of or within osteoblast differentiation (results in acquisition of features of osteoblast) [genetic interaction: PMID 15565649]
- Runx2 acts causally upstream of or within regulation of odontogenesis of dentin-containing tooth [mutant phenotype: PMID 14688224]
- Runx2 acts causally upstream of or within chondrocyte development (occurs in tibia) [mutant phenotype: PMID 10213384]
- Runx2 acts causally upstream of or within endochondral ossification (occurs in forelimb digit 4 phalanx) [mutant phenotype: PMID 10072783]
- Runx2 acts causally upstream of or within chondrocyte development (occurs in humerus) [mutant phenotype: PMID 10213384]
- Runx2 acts causally upstream of or within positive regulation of osteoblast differentiation [direct assay, genetic interaction: PMID 15150273, PMID 15175325, PMID 18986983]
- Runx2 acts causally upstream of or within positive regulation of gene expression [direct assay: PMID 21324897]
- Runx2 acts causally upstream of or within T cell differentiation [direct assay: PMID 7862157]
- Runx2 acts causally upstream of or within positive regulation of transcription by RNA polymerase II (input Wdr72) [mutant phenotype: PMID 31336344]
- Runx2 acts causally upstream of or within chondrocyte differentiation [genetic interaction, mutant phenotype: PMID 22916278]
- Runx2 acts causally upstream of or within positive regulation of chondrocyte differentiation (occurs in forelimb digit 2 phalanx) [mutant phenotype: PMID 10072783]
- Runx2 acts causally upstream of or within endochondral ossification (occurs in forelimb digit 1 phalanx) [mutant phenotype: PMID 10072783]
- Runx2 acts causally upstream of or within chondrocyte differentiation (occurs in tibia; results in acquisition of features of hypertrophic chondrocyte) [genetic interaction: PMID 16476422]
- Runx2 acts causally upstream of or within skeletal system morphogenesis [mutant phenotype: PMID 15030764]
- Runx2 acts causally upstream of or within osteoblast development [genetic interaction: PMID 18986983]
- Runx2 acts causally upstream of or within skeletal system development (results in development of femur cartilage condensation) [mutant phenotype: PMID 15050892]
- Runx2 acts causally upstream of or within regulation of gene expression [direct assay: PMID 24505141]
- Runx2 acts causally upstream of or within negative regulation of smoothened signaling pathway [mutant phenotype: PMID 15668330]
- Runx2 acts causally upstream of or within regulation of ossification [mutant phenotype: PMID 10213384]
- Runx2 acts causally upstream of or within osteoblast differentiation (occurs in skeleton; results in acquisition of features of osteoblast) [mutant phenotype: PMID 15389629]
- Runx2 acts causally upstream of or within embryonic cranial skeleton morphogenesis [genetic interaction: PMID 15030764]
- Runx2 acts causally upstream of or within cell maturation (occurs in skeleton; results in maturation of osteoblast) [mutant phenotype: PMID 15389629]
- Runx2 acts causally upstream of or within chondrocyte development (occurs in femur) [mutant phenotype: PMID 10213384]
- Runx2 acts causally upstream of or within osteoblast differentiation [genetic interaction: PMID 16099986]
- Runx2 acts causally upstream of or within positive regulation of chondrocyte differentiation (occurs in forelimb digit 4 phalanx) [mutant phenotype: PMID 10072783]
- Runx2 acts causally upstream of or within osteoblast fate commitment [genetic interaction: PMID 15150273]
- Runx2 acts causally upstream of or within endochondral ossification (occurs in forelimb digit 2 phalanx) [mutant phenotype: PMID 10072783]
- Runx2 acts causally upstream of or within positive regulation of chondrocyte differentiation (occurs in humerus) [mutant phenotype: PMID 10072783]
- Runx2 acts causally upstream of or within positive regulation of chondrocyte differentiation (occurs in forelimb digit 3 phalanx) [mutant phenotype: PMID 10072783]
- Runx2 acts causally upstream of or within positive regulation of chondrocyte differentiation (occurs in forelimb digit 1 phalanx) [mutant phenotype: PMID 10072783]
- Runx2 acts causally upstream of or within positive regulation of transcription by RNA polymerase II [direct assay, genetic interaction: PMID 12434156, PMID 15030764, PMID 15107406, PMID 15150273, PMID 15537544, PMID 15990875, PMID 16099986, PMID 16751105, PMID 19144722, PMID 20628571]
- Runx2 acts causally upstream of or within positive regulation of chondrocyte differentiation (occurs in forelimb digit 5 phalanx) [mutant phenotype: PMID 10072783]
- Runx2 acts causally upstream of or within endochondral ossification (occurs in humerus) [mutant phenotype: PMID 10072783]
- Runx2 acts causally upstream of or within cell maturation (results in maturation of chondrocyte) [genetic interaction: PMID 15107406]
- Runx2 acts causally upstream of or within odontogenesis of dentin-containing tooth [mutant phenotype: PMID 15136142, PMID 15668330]
- Runx2 acts causally upstream of or within positive regulation of DNA-templated transcription [direct assay: PMID 12551949]
- Runx2 acts causally upstream of or within regulation of osteoblast differentiation [direct assay: PMID 21628588]
- Runx2 has protein binding; input Wwox [physical interaction: PMID 18487609]
- Runx2 has protein binding; input Hdac5 [physical interaction: PMID 15990875]
- Runx2 has protein binding; input Smad3 [physical interaction: PMID 15990875]
- Runx2 has protein binding; input Men1 [physical interaction: PMID 15150273]
- Runx2 has protein binding; input Tmem119 [physical interaction: PMID 21239498]
- Runx2 has protein binding; input Satb2 [physical interaction: PMID 16751105]
- Runx2 has protein domain specific binding; input Twist2 [physical interaction: PMID 15030764]
- Runx2 has protein domain specific binding; input Twist1 [physical interaction: PMID 15030764]
- Runx2 has transcription cis-regulatory region binding [direct assay: PMID 12551949]
Other statements:
- Runx2 (located in cytoplasm (part of lower jaw mesenchyme)) [direct assay: PMID 17182356]
- Runx2 (located in cytoplasm (part of mandible condylar process)) [direct assay: PMID 17182356]
- Runx2 (located in cytoplasm) [direct assay: PMID 15225881]
- Runx2 (located in nucleus (part of ameloblast)) [direct assay: PMID 31336344]
- Runx2 (located in nucleus (part of lower jaw mesenchyme)) [direct assay: PMID 17182356]
- Runx2 (located in nucleus (part of mandible condylar process)) [direct assay: PMID 17182356]
- Runx2 (located in nucleus (part of osteoblast)) [direct assay: PMID 15565649]
- Runx2 (located in nucleus) [direct assay: PMID 12434156]
- Runx2 (located in nucleus) [direct assay: PMID 12551949]
- Runx2 (located in nucleus) [direct assay: PMID 15150273]
- Runx2 (located in nucleus) [direct assay: PMID 19144722]
- Runx2 (part of protein-containing complex) [sequence orthology: PMID 8497254]
- Runx2 (part of transcription regulator complex) [direct assay: PMID 16751105]